N(4)-(alpha-D-Man-(1->2)-alpha-D-Man-(1->2)-alpha-D-Man-(1->3)-[alpha-D-Man-(1->2)-alpha-D-Man-(1->3)-[alpha-D-Man-(1->2)-alpha-D-Man-(1->6)]-alpha-D-Man-(1->6)]-beta-D-Man-(1->4)-beta-D-GlcNAc-(1->4)-alpha-D-GlcNAc)-L-asparaginyl-[protein] (N-glucan mannose isomer 9A1,2,3B1,2,3) (cpd42666) in ModelSEED biochemistry

Formed in:
- H2O + N(4)-(alpha-D-Glc-(1->3)-alpha-D-Man-(1->2)-alpha-D-Man-(1->2)-alpha-D-Man-(1->3)-[alpha-D-Man-(1->2)-alpha-D-Man-(1->3)-[alpha-D-Man-(1->2)-alpha-D-Man-(1->6)]-alpha-D-Man-(1->6)]-beta-D-Man-(1->4)-beta-D-GlcNAc-(1->4)-alpha-D-GlcNAc)-L-asparaginyl-[protein] <=> beta-D-Glucose + N(4)-(alpha-D-Man-(1->2)-alpha-D-Man-(1->2)-alpha-D-Man-(1->3)-[alpha-D-Man-(1->2)-alpha-D-Man-(1->3)-[alpha-D-Man-(1->2)-alpha-D-Man-(1->6)]-alpha-D-Man-(1->6)]-beta-D-Man-(1->4)-beta-D-GlcNAc-(1->4)-alpha-D-GlcNAc)-L-asparaginyl-[protein] (N-glucan mannose isomer 9A1,2,3B1,2,3) (rxn54005)
Consumed in:
- H2O + N(4)-(alpha-D-Man-(1->2)-alpha-D-Man-(1->2)-alpha-D-Man-(1->3)-[alpha-D-Man-(1->2)-alpha-D-Man-(1->3)-[alpha-D-Man-(1->2)-alpha-D-Man-(1->6)]-alpha-D-Man-(1->6)]-beta-D-Man-(1->4)-beta-D-GlcNAc-(1->4)-alpha-D-GlcNAc)-L-asparaginyl-[protein] (N-glucan mannose isomer 9A1,2,3B1,2,3) <=> beta-D-Mannose + N(4)-(alpha-D-Man-(1->2)-alpha-D-Man-(1->2)-alpha-D-Man-(1->3)-[alpha-D-Man-(1->3)-[alpha-D-Man-(1->2)-alpha-D-Man-(1->6)]-alpha-D-Man-(1->6)]-beta-D-Man-(1->4)-beta-D-GlcNAc-(1->4)-alpha-D-GlcNAc)-L-asparaginyl-[protein] (N-glucan mannose isomer 8A1,2,3B1,3) (rxn54006)
- 4 H2O + N(4)-(alpha-D-Man-(1->2)-alpha-D-Man-(1->2)-alpha-D-Man-(1->3)-[alpha-D-Man-(1->2)-alpha-D-Man-(1->3)-[alpha-D-Man-(1->2)-alpha-D-Man-(1->6)]-alpha-D-Man-(1->6)]-beta-D-Man-(1->4)-beta-D-GlcNAc-(1->4)-alpha-D-GlcNAc)-L-asparaginyl-[protein] (N-glucan mannose isomer 9A1,2,3B1,2,3) <=> 4 beta-D-Mannose + N(4)-(alpha-D-Man-(1->3)-[alpha-D-Man-(1->3)-[alpha-D-Man-(1->6)]-alpha-D-Man-(1->6)]-beta-D-Man-(1->4)-beta-D-GlcNAc-(1->4)-beta-D-GlcNAc)-L-asparaginyl-[protein] (N-glucan mannose isomer 5A1,2) (rxn54007)
- H2O + N(4)-(alpha-D-Man-(1->2)-alpha-D-Man-(1->2)-alpha-D-Man-(1->3)-[alpha-D-Man-(1->2)-alpha-D-Man-(1->3)-[alpha-D-Man-(1->2)-alpha-D-Man-(1->6)]-alpha-D-Man-(1->6)]-beta-D-Man-(1->4)-beta-D-GlcNAc-(1->4)-alpha-D-GlcNAc)-L-asparaginyl-[protein] (N-glucan mannose isomer 9A1,2,3B1,2,3) <=> beta-D-Mannose + N(4)-{alpha-D-Man-(1->2)-alpha-D-Man-(1->3)-[alpha-D-Man-(1->2)-alpha-D-Man-(1->3)-[alpha-D-Man-(1->2)-alpha-D-Man-(1->6)]-alpha-D-Man-(1->6)]-beta-D-Man-(1->4)-beta-D-GlaNAc-(1->4)-beta-D-GlcNAc}-L-asparaginyl-[protein] (N-glucan mannose isomer 8A1,2,3B1,2) (rxn54008)
- UDP-glucose + N(4)-(alpha-D-Man-(1->2)-alpha-D-Man-(1->2)-alpha-D-Man-(1->3)-[alpha-D-Man-(1->2)-alpha-D-Man-(1->3)-[alpha-D-Man-(1->2)-alpha-D-Man-(1->6)]-alpha-D-Man-(1->6)]-beta-D-Man-(1->4)-beta-D-GlcNAc-(1->4)-alpha-D-GlcNAc)-L-asparaginyl-[protein] (N-glucan mannose isomer 9A1,2,3B1,2,3) <=> UDP + H+ + N(4)-(alpha-D-Glc-(1->3)-alpha-D-Man-(1->2)-alpha-D-Man-(1->2)-alpha-D-Man-(1->3)-[alpha-D-Man-(1->2)-alpha-D-Man-(1->3)-[alpha-D-Man-(1->2)-alpha-D-Man-(1->6)]-alpha-D-Man-(1->6)]-beta-D-Man-(1->4)-beta-D-GlcNAc-(1->4)-alpha-D-GlcNAc)-L-asparaginyl-[protein] (rxn55024)